Bethanechol
Sus scrofa, Comparative Toxicogenomics Database, MeSH D018723

Bethanechol results in increased expression of mRNA:
- CXCL10, CXCL8, IFNG, IL17A, IL1A (PMID 29380034)

Effects on cell and tissue processes:
- Bethanechol results in increased positive regulation of synaptic transmission, cholinergic, in Lung (PMID 29380034)
